Organism: Shigella flexneri serotype 5b (strain 8401)

Member: tRNA (guanine-N(7)-)-methyltransferase, gene trmB (SFV_3018), UniProt Q0T0S8, EC 2.1.1.33
  guanosine(46) in tRNA + S-adenosyl-L-methionine = N(7)-methylguanosine(46) in tRNA + S-adenosyl-L-homocysteine [RHEA:42708]
  Evidence for the pathway: by sequence model

Pathway: N(7)-methylguanine-tRNA biosynthesis (trna modification) in Shigella flexneri serotype 5b (strain 8401).
